Organism: Homo sapiens

Regulation collected from pathway and interaction resources:
- AR (Androgen receptor) regulates transcription of [this gene product] [HTRIdb; PMID 20610535]
- CTCF (Transcriptional repressor CTCF) induces transcription of [this gene product] [DoRothEA-A, ENCODE-proximal, HOCOMOCO, JASPAR, ORegAnno, DoRothEA confidence A; PMID 22951020]
- EGR1 (Early growth response protein 1) induces transcription of [this gene product] [ExTRI, NTNU.Curated, PAZAR, RegNetwork, TRED, DoRothEA confidence A; PMID 12560508]
- SP1 (Transcription factor Sp1) induces transcription of [this gene product] [ExTRI, NTNU.Curated; PMID 12560508]
- SP3 (Transcription factor Sp3) induces transcription of [this gene product] [ExTRI, NTNU.Curated, RegNetwork, TRED, DoRothEA confidence D; PMID 12560508]
- SP4 (Transcription factor Sp4) induces transcription of [this gene product] [ExTRI, NTNU.Curated, RegNetwork, TRED, DoRothEA confidence D; PMID 12560508]
- Binding partners, no direction known: CDK5RAP2 [HPRD, SPIKE; PMID 12421765, 17145710]

Intercellular roles and location: intracellular, receptor, transmembrane, transporter

Target: ABCA2
Identifier: Q9BZC7
Protein name: ATP-binding cassette sub-family A member 2